Possible Homo sapiens genes, matched automatically to the figure's text: CDK1, CDC7, MSE

Caption: The NDT80 transcriptional induction pathway. The sequential steps leading to the expression of the NDT80 promoter are shown. The shaded box represents distinct chromatin structures at the NDT80 promoter that may be generated as the indicated regulatory transitions take place. Although the NDT80 promoter contains 2 URS1s and 2 MSEs (one which is Sum1 repressible and Ndt80 inducible and a second that is exclusively Ndt80 inducible), only a single URS1 and the Sum1-repressible/Ndt80-inducible MSE are shown. Ime1 is present at early (URS1-containing) promoters as they are expressed and is therefore predicted to be present after step 1. However, the mechanism that tethers Ime1 to early promoters is unresolved, and for simplicity its presence at URS1 is not diagrammed. See the text for details.
Paper: The Sum1/Ndt80 Transcriptional Switch and Commitment to Meiosis in Saccharomyces cerevisiae. Edward Winter. Microbiol Mol Biol Rev. 2012 Mar;76(1):1-15. PMC3294429, F4
Pathway figure: The NDT80 transcriptional induction pathway
